PNMA5
Organism: Homo sapiens
Identifier: Q96PV4
Protein name: Paraneoplastic antigen-like protein 5

Regulation collected from pathway and interaction resources:
1. Binding partners, no direction known: ARPC4 [HuRI, IntAct; PMID 25416956, 31515488, 32296183]; CCDC102B [HuRI, IntAct; PMID 25416956, 32296183]; GORASP2 [HuRI, IntAct; PMID 25416956, 29892012, 32296183]; NTAQ1 [HuRI, IntAct; PMID 25416956, 31515488, 32296183]; PNMA1 [HuRI, IntAct; PMID 25416956, 32296183]; PNMA5 [HuRI, IntAct; PMID 25416956, 32296183]; RAD23B [HuRI, IntAct; PMID 25416956, 32296183]; ZMYND19 [HuRI, IntAct; PMID 25416956, 32296183]

Intercellular roles and location: intracellular